alpha-Hep-(1->3)-4-O-phospho-alpha-Hep-(1->5)-[alpha-Kdo-(2->4)]-alpha-Kdo-(2->6)-lipid A (E. coli) (cpd46629) in ModelSEED biochemistry

formula C124H219N2O54P3, charge -8, mass 2694.996; SMILES CCCCCCCCCCCCCC(=O)O[C@H](CCCCCCCCCCC)CC(=O)O[C@@H]1[C@@H](NC(=O)C[C@@H](CCCCCCCCCCC)OC(=O)CCCCCCCCCCC)[C@H](OC[C@H]2O[C@H](OP(=O)([O-])[O-])[C@H](NC(=O)C[C@H](O)CCCCCCCCCCC)[C@@H](OC(=O)C[C@H](O)CCCCCCCCCCC)[C@@H]2O)O[C@H](CO[C@]2(C(=O)[O-])C[C@@H](O[C@]3(C(=O)[O-])C[C@@H](O)[C@@H](O)[C@@H]([C@H](O)CO)O3)[C@@H](O[C@H]3O[C@H]([C@@H](O)CO)[C@@H](OP(=O)([O-])[O-])[C@H](O[C@@H]4O[C@H]([C@H](O)CO)[C@@H](O)[C@H](O)[C@@H]4O)[C@@H]3O)[C@@H]([C@H](O)CO)O2)[C@H]1OP(=O)([O-])[O-]; InChIKey QQDKROYPLTZMSD-ZQFQRTNJSA-F

Synonyms: (heptosyl)2-Kdo2-lipid A phosphate (E. coli)

MetaCyc CPD-24487

Formed in:
- ATP + heptosyl-heptosyl-kdo2-lipidA <=> ADP + H+ + alpha-Hep-(1->3)-4-O-phospho-alpha-Hep-(1->5)-[alpha-Kdo-(2->4)]-alpha-Kdo-(2->6)-lipid A (E. coli) (rxn58147)
Consumed in:
- ADP-L-glycero-D-manno-heptose + alpha-Hep-(1->3)-4-O-phospho-alpha-Hep-(1->5)-[alpha-Kdo-(2->4)]-alpha-Kdo-(2->6)-lipid A (E. coli) <=> ADP + H+ + (heptosyl)3-Kdo2-lipid A-phosphate (E. coli) (rxn59610)